PltL-Cl2-pyrrole-2-carboxylate (cpd36626) in ModelSEED biochemistry

formula C19H27Cl2N4O9PR2S, charge 0; SMILES *[NH2+][C@@H](COP(=O)([O-])OCC(C)(C)[C@@H](O)C(=O)NCCC(=O)NCCSC(=O)c1cc(Cl)c(Cl)[nH]1)C(*)=O

Synonyms: O-[S-(4,5-dichloropyrrole-2-carbonyl)pantetheine-4'-phosphoryl]-L-serine(1-) residue; O-[S-(4,5-dichloropyrrole-2-carbonyl)pantetheine-4'-phosphoryl]serine residue; a 4,5-dichloro-1H-pyrrole-2-carbonyl-[PltL prolyl-carrier protein]

MetaCyc PltL-Cl2-pyrrole-2-carboxylate; ChEBI 140219

Formed in:
- O2 + H+ + Cl- + FADH2 + PltL-Cl-pyrrole-2-carboxylate <=> 2 H2O + FAD + PltL-Cl2-pyrrole-2-carboxylate (rxn45756)
- 2 O2 + 2 H+ + 2 Cl- + 2 FADH2 + PltL-pyrrole-2-carboxylate <=> 4 H2O + 2 FAD + PltL-Cl2-pyrrole-2-carboxylate (rxn48303, EC 1.14.19.56)
Consumed in:
- NADPH + 4 H+ + 3 Malonyl-CoA + PltL-Cl2-pyrrole-2-carboxylate <=> NADP + 3 CoA + 3 CO2 + PltL-Pre-Pyoluteorin (rxn47021)